EDRF1 (chromosome 10 open reading frame 137)
Signalling relations curated in SPIKE. Organism: Homo sapiens.

- Upstream: CREB1 activates (+) EDRF1 by transcription regulation. CREB1 TF target genes [Sherman 2010, PMID 20864035]